N-acetyl-alpha-D-muramate 1-phosphate uridylyltransferase
Rhea reaction RHEA:53716

Enzyme classification: EC 2.7.7.99, N-acetyl-alpha-D-muramate 1-phosphate uridylyltransferase
Equation: N-acetyl-alpha-D-muramate 1-phosphate + UDP + H(+) = UDP-N-acetyl-alpha-D-muramate + phosphate
Left side:
- N-acetyl-alpha-D-muramate 1-phosphate [N-acetyl-α-D-muramate 1-phosphate(3−)]: CHEBI:137594; formula C11H17NO11P, charge -3; SMILES CC(=O)N[C@H]1[C@@H](OP(=O)([O-])[O-])O[C@H](CO)[C@@H](O)[C@@H]1O[C@H](C)C(=O)[O-]
- UDP [UDP(3−)]: CHEBI:58223; formula C9H11N2O12P2, charge -3; SMILES O=c1ccn([C@@H]2O[C@H](COP(=O)([O-])OP(=O)([O-])[O-])[C@@H](O)[C@H]2O)c(=O)[nH]1
- H(+) [hydron]: CHEBI:15378; formula H, charge 1; SMILES [H+]
Right side:
- UDP-N-acetyl-alpha-D-muramate [UDP-N-acetyl-α-D-muramate(3−)]: CHEBI:70757; formula C20H28N3O19P2, charge -3; SMILES CC(=O)N[C@H]1[C@@H](OP(=O)([O-])OP(=O)([O-])OC[C@H]2O[C@@H](n3ccc(=O)[nH]c3=O)[C@H](O)[C@@H]2O)O[C@H](CO)[C@@H](O)[C@@H]1O[C@H](C)C(=O)[O-]
- phosphate [hydrogenphosphate]: CHEBI:43474; formula HO4P, charge -2; SMILES O=P([O-])([O-])O
Reaction SMILES (left to right): CC(=O)N[C@H]1[C@@H](OP(=O)([O-])[O-])O[C@H](CO)[C@@H](O)[C@@H]1O[C@H](C)C(=O)[O-].O=C1C=CN([C@@H]2O[C@H](COP(=O)([O-])OP(=O)([O-])[O-])[C@@H](O)[C@H]2O)C(=O)N1.[H+]>>CC(=O)N[C@H]1[C@@H](OP(=O)([O-])OP(=O)([O-])OC[C@H]2O[C@@H](N3C=CC(=O)NC3=O)[C@H](O)[C@@H]2O)O[C@H](CO)[C@@H](O)[C@@H]1O[C@H](C)C(=O)[O-].O=P([O-])([O-])O
Status: approved, chemically balanced.
Cross-references: MetaCyc RXN-18661

Enzymes curated in Swiss-Prot (4 proteins, 4 organisms):
- Pseudomonas putida (strain ATCC 47054 / DSM 6125 / CFBP 8728 / NCIMB 11950 / KT2440): murU, N-acetylmuramate alpha-1-phosphate uridylyltransferase (Q88QT2; experimental; PMID:23831760, PMID:25767118)
- Caulobacter vibrioides (strain ATCC 19089 / CIP 103742 / CB 15) (Caulobacter crescentus): murU, N-acetylmuramate alpha-1-phosphate uridylyltransferase (Q9A2M1; by similarity)
- Neisseria meningitidis serogroup B (strain ATCC BAA-335 / MC58): murU, N-acetylmuramate alpha-1-phosphate uridylyltransferase (Q9JXY0; by similarity)
- Pseudomonas aeruginosa (strain ATCC 15692 / DSM 22644 / CIP 104116 / JCM 14847 / LMG 12228 / 1C / PRS 101 / PAO1): murU, N-acetylmuramate alpha-1-phosphate uridylyltransferase (Q9I5U0; by similarity)

Literature: PMID:23831760, PMID:25767118
